5-methylindole
Homo sapiens, Comparative Toxicogenomics Database, MeSH C093726

5-methylindole results in increased expression of mRNA:
- ABCB1, CYP3A4, NR1I2 (PMID 32092453)
- CYP1A1, CYP1A2 (PMID 31201936)

5-methylindole results in increased expression of protein:
- CYP1A2 (PMID 31201936)

5-methylindole binds to protein:
- NR1I2 (PMID 32092453)

Interactions in context:
- 5-methylindole inhibits the reaction [Tetrachlorodibenzodioxin results in increased activity of CYP1A1 protein] (PMID 31201936)
- 5-methylindole results in increased expression of and results in increased activity of CYP1A1 protein (PMID 31201936)
